Oncogenic Mutation BRAF V600E Changes Phenotypic Behavior of THLE-2 Liver Cells through Alteration of Gene Expression
Oncogenic Mutation BRAF V600E Changes Phenotypic Behavior of THLE-2 Liver Cells through Alteration of Gene Expression. Magdalena Śmiech, et al. Int J Mol Sci. 2022 Feb;23(3):1548. PMC8836259, F10

Cytoscape-ClueGo gene network interaction analysis, up- (blue) and down-regulated (red) genes. (a) Overexpression of BRAF V600E in THLE-2 cells influences the interferon- and metalloproteinase-dependent signaling pathways. (b) Analysis pointed out dysregulation of genes involved in the endothelium development and viral response. (c) An enhancement of IL-17 signaling pathway with attenuation of gene expression in response to viral infection and cytokine production.

Candidate Homo sapiens genes, from OCR of the figure and alias matching: IFIT1, ASL, ISG15, BST2, RSAD2, CXCL1, GBP4, PSMB9, LGALS9, IL33, CCL5, CXCL11, TNFSF10, CXCL10, TNFSF15, IL1B, IL18, MMP3, ADAMTS18, MMP9, MMP10
